HDAC-mediated regulation of secondary-metabolite pathways under external stimuli
Integrating stress responses and secondary metabolism: the regulatory functions of histone deacetylases in medicinal plants. Yingdie Yang, et al. Front Plant Sci. 2026 May 28;17(NA). PMC13253510, F5

HDAC-mediated regulation of secondary-metabolite pathways under external stimuli. External stimuli activate intracellular signaling networks. At secondary-metabolite gene promoters, HDACs reduce H3/H4 acetylation and repress pathway genes under basal conditions, whereas stress or HDAC inhibitor treatment increases histone acetylation and de-represses genes involved in phenylpropanoid and terpenoid biosynthesis. SIR2-type HDACs also regulate HMGS through enzyme deacetylation, thereby increasing MVA pathway flux. HDAC regulation of alkaloid biosynthetic genes remains putative and requires further validation
